Methyl-accepting chemotaxis protein III (trg, b1421, UniProt P05704)

Organism: Escherichia coli K-12 MG1655
General function: signal transduction
Specific function: Mediates taxis to the sugars ribose and galactose via an interaction with the periplasmic ribose- or galactose-binding proteins.Chemotactic-signal transducers respond to changes in the concentration of attractants and repellents in the environment, transduce a signal from the outside to the inside of the cell, and facilitate sensory adaptation through the variation of the level of methylation. Attractants increase the level of methylation while repellents decrease the level of methylation, the methyl groups are added by the methyltransferase CheR and removed by the methylesterase CheB.

Gene Ontology:
Function: chemotaxis; integral component of membrane; plasma membrane; signal transduction; transmembrane signaling receptor activity